MNXR156213: CDP-ethanolamine: diacylglycerol ethanolamine phosphotransferase (20:5(5Z,8Z,11Z,14Z,17Z)/16:1(9Z))

Reaction: 1,2-Diacyl-sn-glycerol(20:5(5Z,8Z,11Z,14Z,17Z)/16:1(9Z)) (MNXM1091564) + CDP-ethanolamine (MNXM1103456) = Phosphatidylethanolamine(20:5(5Z,8Z,11Z,14Z,17Z)/16:1(9Z)) (MNXM1093901) + CMP (MNXM1103302)
Not balanced or not checked.
Compounds:
- 1,2-Diacyl-sn-glycerol(20:5(5Z,8Z,11Z,14Z,17Z)/16:1(9Z)) (MNXM1091564; biggM:12dgr205n31619Z)
- CDP-ethanolamine (MNXM1103456; chebi:57876), C11H19N4O11P2, charge -1, SMILES NC1=NC(=O)N([C@@H]2O[C@H](COP(=O)([O-])OP(=O)([O-])OCC[NH3+])[C@@H](O)[C@H]2O)C=C1
- Phosphatidylethanolamine(20:5(5Z,8Z,11Z,14Z,17Z)/16:1(9Z)) (MNXM1093901; biggM:pe205n31619Z)
- CMP (MNXM1103302; chebi:60377), C9H12N3O8P, charge -2, SMILES NC1=NC(=O)N([C@@H]2O[C@H](COP(=O)([O-])[O-])[C@@H](O)[C@H]2O)C=C1

The same reaction in each source database:
- BiGG ETHAPT_EPA_HDE_c (CDP-ethanolamine: diacylglycerol ethanolamine phosphotransferase (20:5(5Z,8Z,11Z,14Z,17Z)/16:1(9Z))): CMP C9H12N3O8P + H+ + Phosphatidylethanolamine(20:5(5Z,8Z,11Z,14Z,17Z)/16:1(9Z)) = CDPethanolamine C11H19N4O11P2 + 1,2-Diacyl-sn-glycerol(20:5(5Z,8Z,11Z,14Z,17Z)/16:1(9Z))
